Tetrachlorodibenzodioxin
Microtus agrestis, Comparative Toxicogenomics Database, MeSH D013749

Tetrachlorodibenzodioxin results in increased expression of mRNA:
- CYP1A1 (PMID 22213473)
